# O3-acetyl-L-serine:thiosulfate 2-amino-2-carboxyethyltransferase (reducing, L-cysteine-forming)
KEGG reaction R04859
Also called: O3-acetyl-L-serine acetate-lyase (thiosulfate-reducing, L-cysteine-forming)

Equation
O-Acetyl-L-serine + Thiosulfate + Thioredoxin + H+ <=> L-Cysteine + Sulfite + Thioredoxin disulfide + Acetate

Compounds
Acetate (C00033, C2H4O2)
H+ (C00080, H)
Sulfite (C00094, H2SO3)
L-Cysteine (C00097, C3H7NO2S)
Thiosulfate (C00320, HS2O3)
Thioredoxin (C00342, C10H14N4O4S2R4)
Thioredoxin disulfide (C00343, C10H12N4O4S2R4)
O-Acetyl-L-serine (C00979, C5H9NO4)

Substrate-product pairs
Thioredoxin / Thioredoxin disulfide (RC00013)
Acetate / O-Acetyl-L-serine (RC00020)
Sulfite / Thiosulfate (RC02813)
L-Cysteine / O-Acetyl-L-serine (RC02821)

Enzymes
4.2.99.9 Transferred to (EC 2.5.1.47)
4.2.99.11 Transferred to (EC 2.5.1.49)

Orthologs
cysteine synthase (cysK, K01738): budding yeast MCY1; Arabidopsis AT1G55880, OASB, CYSD1, OASA2, OASC, OASA1, CYSD2, DES1; E. coli cysK
O-acetylhomoserine (thiol)-lyase (metY, K01740)
cysteine synthase / O-phosphoserine sulfhydrylase / cystathionine beta-synthase (cysO, K10150)
L-3-cyanoalanine synthase/ cysteine synthase (ATCYSC1, K13034): Arabidopsis CYSC1
O-acetylhomoserine/O-acetylserine sulfhydrylase (MET17, K17069): budding yeast MET17
